Pathway: L-lysine biosynthesis via DAP pathway
Organism: Escherichia coli O7:K1 (strain IAI39 / ExPEC)

Class: Amino-acid biosynthesis

Sub-pathway: (S)-tetrahydrodipicolinate from L-aspartate
Step 3 of 4: 4-hydroxy-tetrahydrodipicolinate synthase, gene dapA (ECIAI39_2617), UniProt B7NQL6, EC 4.3.3.7
  L-aspartate 4-semialdehyde + pyruvate = (2S,4S)-4-hydroxy-2,3,4,5-tetrahydrodipicolinate + H2O + H(+) [RHEA:34171]
  Location: Cytoplasm
  Evidence for the pathway: by sequence model
Step 4 of 4: 4-hydroxy-tetrahydrodipicolinate reductase, gene dapB (ECIAI39_0032), UniProt B7NHD5, EC 1.17.1.8
  (S)-2,3,4,5-tetrahydrodipicolinate + NAD(+) + H2O = (2S,4S)-4-hydroxy-2,3,4,5-tetrahydrodipicolinate + NADH + H(+) [RHEA:35323]
  (S)-2,3,4,5-tetrahydrodipicolinate + NADP(+) + H2O = (2S,4S)-4-hydroxy-2,3,4,5-tetrahydrodipicolinate + NADPH + H(+) [RHEA:35331]
  Location: Cytoplasm
  Evidence for the pathway: by sequence model

Sub-pathway: LL-2,6-diaminopimelate from (S)-tetrahydrodipicolinate (succinylase route)
Step 1 of 3: 2,3,4,5-tetrahydropyridine-2,6-dicarboxylate N-succinyltransferase, gene dapD (ECIAI39_0168), UniProt B7NIC7, EC 2.3.1.117
  (S)-2,3,4,5-tetrahydrodipicolinate + succinyl-CoA + H2O = (S)-2-succinylamino-6-oxoheptanedioate + CoA [RHEA:17325]
  Location: Cytoplasm
  Evidence for the pathway: by sequence model
Step 3 of 3: Succinyl-diaminopimelate desuccinylase, gene dapE (ECIAI39_2610), UniProt B7NQK9, EC 3.5.1.18
  N-succinyl-(2S,6S)-2,6-diaminopimelate + H2O = (2S,6S)-2,6-diaminopimelate + succinate [RHEA:22608]
  Cofactors: Zn(2+), Co(2+)
  Function: Catalyzes the hydrolysis of N-succinyl-L,L-diaminopimelic acid (SDAP), forming succinate and LL-2,6-diaminopimelate (DAP), an intermediate involved in the bacterial biosynthesis of lysine and meso-diaminopimelic acid, an essential component of bacterial cell walls.
  Evidence for the pathway: by sequence model

Sub-pathway: DL-2,6-diaminopimelate from LL-2,6-diaminopimelate
Step 1 of 1: Diaminopimelate epimerase, gene dapF (ECIAI39_2978), UniProt B7NTD3, EC 5.1.1.7
  (2S,6S)-2,6-diaminopimelate = meso-2,6-diaminopimelate [RHEA:15393]
  Location: Cytoplasm
  Function: Catalyzes the stereoinversion of LL-2,6-diaminopimelate (L,L-DAP) to meso-diaminopimelate (meso-DAP), a precursor of L-lysine and an essential component of the bacterial peptidoglycan.
  Evidence for the pathway: by sequence model
